# STB2 regulon

Organism: Saccharomyces cerevisiae S288c
Source: YEASTRACT+
Targets: 180 genes: 0 with DNA binding evidence, 180 with expression evidence, 0 with both
Sign: positive means that the factor raises the gene's expression

Microarray analysis - WT vs TF Deletion (indirect evidence; Reimand 2010, PMID 20385592). Strain BY4741; S288C; R1158. Condition: Standard YPD conditions Dataset ewxtracted from The Longhorn Array Database (LAD). Transcription factor gene deletion. Genes positively regulated (104):
OPY1, CKS1, TSC10, GLE1, HEM3, ARP2, RNH202, MRP1, SMB1, VHR2, YER152C, OXA1, BUD27, GAT1, SMC2, QCR6, RET2, PEX14, LCL3, YGR035C, YGR079W, RTS3, YGR219W, MRPL9, ERG11,
PUT2, YCK1, CRP1, RPN10, MOB1, TIM44, DOT5, PRI1, DSN1, ERG20, PIR5, NNF1, MNS1, BAT2, YJR149W, FRE2, DBR1, OAC1, RTT109, MLO50, ALT1, YLR101C, TOS4, YLR202C, MSS51,
DIC1, YLR349W, ILV5, REH1, CAR2, PDP3, DAT1, YOX1, MIX17, YMR052C-A, STB2, STV1, MOT3, FDO1, SPT21, ADD37, CLN1, ERG8, DSK2, HSH155, LIP1, RFA2, ZIM17, STB1, MRPS18,
TOS6, PCL1, DMA2, CYB5, OCA1, YNL058C, ARC35, RSM19, MCH4, CSI2, HST3, STI1, WHI2, CDC21, LAS17, WTM1, DGA1, FRT1, MSC6, SNX3, SCP1, SVS1, TIM50, ALD6, SWI1,
TIP41, CUR1, BSP1, SLA1

Microarray analysis - WT vs TF Deletion (indirect evidence; Reimand 2010, PMID 20385592). Strain BY4741; S288C; R1158. Condition: Standard YPD conditions Dataset ewxtracted from The Longhorn Array Database (LAD). Transcription factor gene deletion. Genes negatively regulated (76):
ATG12, AAG1, HSP30, BUD5, FUB1, SRF1, SRP14, CBS1, STP4, BSC1, YDR029W, YOS9, SLY1, YDR215C, YDR222W, VHS1, RSM28, KRE29, SCC4, OLE1, ERG26, TPO2, YGR139W, YGR151C, RIE1,
ARG4, TMA108, VHS2, FLO11, NRE1, CHS6, RAD7, YMR1, RRP14, SFK1, URB1, ECM4, OSW2, YLR297W, YLR374C, STP3, YLR416C, PML39, MSS1, RCH1, YPK2, FOL3, GAT2, NDE1, YMR181C,
YGP1, AQR1, EFM6, PFK27, IZH4, ARG1, PLB3, IZH2, ODC2, HRK1, MPD1, TYE7, PBI1, SPO19, CQD1, YPL077C, ISM1, CIP1, JID1, GPI18, FUR4, YRO2, PRP6, ARG3, LOH1,
YFL013W-A

Systematic name: YMR053C
Product: Stb2p
